Skeletal muscle acetylcholine-gated channel clustering enabled by sorbs1 Drer
GO-CAM causal activity model. Organism: Danio rerio.
Gene products: sorbs1

Activities:
1. activity of sorbs1 [mutant phenotype: PMID 41250834]
   is causally upstream of or within skeletal muscle acetylcholine-gated channel clustering [mutant phenotype: PMID 41250834]